Organism: Homo sapiens
Location: Secreted
General function: Involved in ATP binding
Specific function: Salusins -alpha and -beta may be endocrine and/or paracrine factors able to increase intracellular calcium concentrations and induce cell mitogenesis. Salusins may also be potent hypotensive peptides
Domains: Torsin (PF06309)

Associated metabolites
Calcium

Gene Ontology
Component: organelle; endoplasmic reticulum; intracellular membrane-bounded organelle; membrane-bounded organelle
Function: binding; adenyl ribonucleotide binding; nucleoside binding; purine nucleoside binding; adenyl nucleotide binding; atp binding
Process: metabolic process; chaperone mediated protein folding requiring cofactor; 'de novo' posttranslational protein folding; 'de novo' protein folding; protein folding; cellular protein metabolic process; macromolecule metabolic process; protein metabolic process

References
PMID 15164053, PMID 16303743, PMID 12910263

Protein: Prosalusin (gene TOR2A, UniProt Q8N2E6, HMDBP08066, locus 9q34.11); also called Salusin-alpha, Salusin-beta, Torsin family 2 member A, Torsin-2A